Gas-gas-effector
Organism: Mus musculus
Source: NeuronChatDB

Ligand -> receptor pairs (+ joins subunits):
1. CO (made or released through 1+1) -> Gucy1b1
2. CO (made or released through 1+1) -> Gucy1b2
3. CO (made or released through 1+1) -> Gucy1a1
4. CO (made or released through 1+1) -> Gucy1a2
5. NO (made or released through 1+1+1) -> Gucy1b1
6. NO (made or released through 1+1+1) -> Gucy1b2
7. NO (made or released through 1+1+1) -> Gucy1a1
8. NO (made or released through 1+1+1) -> Gucy1a2

Ligand-side genes: 1
Receptor genes: Gucy1a1 (Guanylate cyclase soluble subunit alpha-1); Gucy1a2 (Guanylate cyclase soluble subunit alpha-2); Gucy1b1 (Guanylate cyclase soluble subunit beta-1); Gucy1b2 (Guanylate cyclase soluble subunit beta-2)